BRONCHIECTASIS WITH OR WITHOUT ELEVATED SWEAT CHLORIDE 1
Organism: Homo sapiens
Source: DisGeNet, disease

Members (2):
1. CFTR, SCNN1B